Reaction: trans-Cinnamate <-> Cocaine (SABIO-RK)
Pathways: Biosynthesis of secondary metabolites
KEGG Reaction: R06745